G Protein-Coupled Receptor 87: a Promising Opportunity for Cancer Drug Discovery
G Protein-Coupled Receptor 87: a Promising Opportunity for Cancer Drug Discovery. Yanhong Zhang, et al. Mol Cell Pharmacol. ;2(3):111-116. PMC2913512, Figure 2

This binding results in conformation changes of the receptor, which induces the binding of GTP to G protein α subunit and the dissociation of Gα subunit from Gβ and Gγ subunits. The activation of G protein induces downstream signalling pathways, such as PLC, DAG, PKA and PKC. Gα subunit triggers the induction of effector molecule PI3K/Akt survival pathway, which in turn down-regulates apoptotic factors (BAD, caspase-9 and XIAP) and phosphorylates Mdm2, the major inhibitor of p53. Importantly, this phosphorylation enhances the nuclear accumulation of Mdm2, which then inhibits p53 activity and destabilizes p53 protein to promote cell survival. Upon GPR87 knockdown, PI3K/AKT survival pathway become inactive and leads to p53 stabilization and transcriptional activity to mediate anti-proliferation and apoptotic responses. Other potential prosurvival pathways activated by GPR87 are MAPK pathway and PLC/PKC pathways. Abbreviations: Gα, the α subunit of G proteins; PLC, phospholipase C; DAG, diacylglycerol; PKC, protein kinase C; PLD, phospholipase D; IP3, inositol 1,4,5-trisphosphate; PI3K, phosphoinositide 3-kinase; PYK2, prolinerich tyrosine kinase 2; MEK, MAP kinase kinase; ERK, Extracellular Signal-Regulated Kinase; Elk2, a Elk1, member of ETS oncogene family; Rho, Ras homolog gene family; RhoGEFs, Rho GTP exchange factors; ROCK, Rho-associated kinase.

Possible Homo sapiens genes, matched automatically to the figure's text: GPR87, RHO, MDM2, ELK1
